MNXR133663: carbonyl reductase (NADPH)

Reaction: Methyl 2-chloro-3-hydroxybutanoate (MNXM168329) + NADP(+) (MNXM5) = Methyl 2-chloro-3-oxobutanoate (MNXM168330) + H(+) (MNXM1) + NADPH (MNXM738702)
Mass and charge balanced.
Compounds:
- Methyl 2-chloro-3-hydroxybutanoate (MNXM168329; sabiorkM:23185), C5H9ClO3, charge 0, SMILES COC(=O)C(Cl)C(C)O
- NADP(+) (MNXM5; chebi:58349), C21H25N7O17P3, charge -3, SMILES NC(=O)C1=CC=C[N+]([C@@H]2O[C@H](COP(=O)([O-])OP(=O)([O-])OC[C@H]3O[C@@H](N4C=NC5=C4N=CN=C5N)[C@H](OP(=O)([O-])[O-])[C@@H]3O)[C@@H](O)[C@H]2O)=C1
- Methyl 2-chloro-3-oxobutanoate (MNXM168330; sabiorkM:23153), C5H7ClO3, charge 0, SMILES COC(=O)C(Cl)C(C)=O
- H(+) (MNXM1; mnx:PROTON), H, charge 1, SMILES [H+]
- NADPH (MNXM738702; chebi:57783), C21H26N7O17P3, charge -4, SMILES NC(=O)C1=CN([C@@H]2O[C@H](COP(=O)([O-])OP(=O)([O-])OC[C@H]3O[C@@H](N4C=NC5=C4N=CN=C5N)[C@H](OP(=O)([O-])[O-])[C@@H]3O)[C@@H](O)[C@H]2O)C=CC1
EC numbers: 1.1.1.184 (carbonyl reductase (NADPH))

The same reaction in each source database:
- SABIO-RK 8059: H+ + NADPH + Methyl 2-chloro-3-oxobutanoate = NADP+ + Methyl 2-chloro-3-hydroxybutanoate
